MNXR119143: transport of GlcN-GlcN by PTS

Reaction: beta-D-glucosaminyl-(1->4)-D-glucosamine (MNXM13289) [side 1] + an [HPr protein]-Npi-phospho-L-histidine (MNXM162243) [side 2] + 2 H(+) (MNXM1) [side 2] = chitobiose 6'-phosphate (MNXM148155) [side 2] + an [HPr]-L-histidine (MNXM162244) [side 2]
Mass and charge balanced. Transport between compartments.
Compounds:
- beta-D-glucosaminyl-(1->4)-D-glucosamine (MNXM13289; chebi:50675), C12H24N2O9, charge 0, SMILES N[C@H]1[C@H](O[C@H]2[C@H](O)[C@@H](N)C(O)O[C@@H]2CO)O[C@H](CO)[C@@H](O)[C@@H]1O
- an [HPr protein]-Npi-phospho-L-histidine (MNXM162243; metacycM:Hpr-pi-phospho-L-histidines), C6H6N3O4P*2, charge -2, SMILES [*]N[C@@H](CC1=CN=CN1P(=O)([O-])[O-])C([*])=O
- H(+) (MNXM1; mnx:PROTON), H, charge 1, SMILES [H+]
- chitobiose 6'-phosphate (MNXM148155; metacycM:CPD-15993), C12H25N2O12P, charge 0, SMILES [NH3+][C@H]1[C@H](O[C@H]2[C@H](O)[C@@H]([NH3+])C(O)O[C@@H]2CO)O[C@H](COP(=O)([O-])[O-])[C@@H](O)[C@@H]1O
- an [HPr]-L-histidine (MNXM162244; metacycM:Hpr-Histidine), C6H7N3O*2, charge 0, SMILES [*]N[C@@H](CC1=CNC=N1)C([*])=O
EC numbers: 2.7.1.196 (protein-N(pi)-phosphohistidine--N,N'-diacetylchitobiose phosphotransferase)

The same reaction in each source database:
- MetaCyc RXN-15096 (transport of GlcN-GlcN by PTS): an [HPr protein]-Npi-phospho-L-histidine [inside] + chitobiose [outside] => chitobiose 6'-phosphate [inside] + an [HPr]-L-histidine [inside]
